Pathway: isopentenyl diphosphate biosynthesis via DXP pathway
Organism: Picosynechococcus sp. (strain ATCC 27264 / PCC 7002 / PR-6) (Agmenellum quadruplicatum)

Class: Isoprenoid biosynthesis

Sub-pathway: isopentenyl diphosphate from 1-deoxy-D-xylulose 5-phosphate
Step 3 of 6: 4-diphosphocytidyl-2-C-methyl-D-erythritol kinase, gene ispE (SYNPCC7002_A2416), UniProt B1XK39, EC 2.7.1.148
  4-CDP-2-C-methyl-D-erythritol + ATP = 4-CDP-2-C-methyl-D-erythritol 2-phosphate + ADP + H(+) [RHEA:18437]
  Evidence for the pathway: by sequence model
Step 5 of 6: 4-hydroxy-3-methylbut-2-en-1-yl diphosphate synthase (ferredoxin), gene ispG (SYNPCC7002_A0743), UniProt B1XHZ7, EC 1.17.7.1
  (2E)-4-hydroxy-3-methylbut-2-enyl diphosphate + 2 oxidized [2Fe-2S]-[ferredoxin] + H2O = 2-C-methyl-D-erythritol 2,4-cyclic diphosphate + 2 reduced [2Fe-2S]-[ferredoxin] + H(+) [RHEA:26119]
  Cofactors: [4Fe-4S] cluster
  Function: Converts 2C-methyl-D-erythritol 2,4-cyclodiphosphate (ME-2,4cPP) into 1-hydroxy-2-methyl-2-(E)-butenyl 4-diphosphate.
  Evidence for the pathway: by sequence model
Step 6 of 6: 4-hydroxy-3-methylbut-2-enyl diphosphate reductase, gene ispH (SYNPCC7002_A0517), UniProt B1XPG7, EC 1.17.7.4
  isopentenyl diphosphate + 2 oxidized [2Fe-2S]-[ferredoxin] + H2O = (2E)-4-hydroxy-3-methylbut-2-enyl diphosphate + 2 reduced [2Fe-2S]-[ferredoxin] + 2 H(+) [RHEA:24488]
  dimethylallyl diphosphate + 2 oxidized [2Fe-2S]-[ferredoxin] + H2O = (2E)-4-hydroxy-3-methylbut-2-enyl diphosphate + 2 reduced [2Fe-2S]-[ferredoxin] + 2 H(+) [RHEA:24825]
  Cofactors: [4Fe-4S] cluster
  Evidence for the pathway: by sequence model
